PPP2R3A (protein phosphatase 2, regulatory subunit B, alpha)
Signalling relations curated in SPIKE. Organism: Homo sapiens.

Member of: PP2A-R (family)
Interacts with: PPP2R1A (IP) [PMID 16713569]; RBL1 (IP) [PMID 16713569]; ATXN7L2 (IP) [PMID 16713569]; CDC6 (IP) [PMID 16713569]